Ortholog: large subunit ribosomal protein L9
KEGG ortholog K02939
Symbol: RP-L9, MRPL9, rplI

[Pathways]
  Ribosome (map03010)

[Functional classification]
  KEGG Orthology (KO) > Brite Hierarchies > Protein families: genetic information processing > Ribosome
  Ribosome > Ribosomal proteins > Mitochondria/ Chloroplast > Large subunit
  Ribosome > Ribosomal proteins > Bacteria > Large subunit
  Ribosomal proteins [br01610.html] > Ribosomal proteins in prokaryotes and eukaryotes

[Genes in model organisms]
  Homo sapiens (human): MRPL9
  Mus musculus (house mouse): Mrpl9
  Drosophila melanogaster (fruit fly): mRpL9
  Caenorhabditis elegans (nematode): mrpl-9
  Arabidopsis thaliana (thale cress): RPL9, AT5G53070
  Escherichia coli K-12 MG1655: rplI
  Bacillus subtilis subsp. subtilis 168: rplI
  Rattus norvegicus (rat): Mrpl9
  Danio rerio (zebrafish): mrpl9
  Oryza sativa japonica (Japanese rice): 4331189, 4339400
  Mycobacterium tuberculosis H37Rv: rplI
  Pseudomonas aeruginosa PAO1: rplI
  Synechocystis sp. PCC 6803: rpl9

[Cross-references]
  COG: COG0359
  GO: 0005762 0022625

[References]
  Adamski FM et al. Ribosomal protein L9 interactions with 23 S rRNA: the use of a translational bypass assay to study the effect of amino acid substitutions. J Mol Biol 261:357-71 (1996) PMID:8780779
